Biotin biosynthesis in Escherichia coli O157:H7

Class: Cofactor biosynthesis

Member: 8-amino-7-oxononanoate synthase, gene bioF (Z0995), UniProt Q8X823, EC 2.3.1.47
  6-carboxyhexanoyl-[ACP] + L-alanine + H(+) = (8S)-8-amino-7-oxononanoate + holo-[ACP] + CO2 [RHEA:42288]
  Cofactors: pyridoxal 5'-phosphate
  Evidence for the pathway: by sequence model
Member: Pimeloyl-[acyl-carrier protein] methyl ester esterase, gene bioH (Z4767), UniProt Q8X716, EC 3.1.1.85
  6-carboxyhexanoyl-[ACP] methyl ester + H2O = 6-carboxyhexanoyl-[ACP] + methanol + H(+) [RHEA:42700]
  Location: Cytoplasm
  Function: The physiological role of BioH is to remove the methyl group introduced by BioC when the pimeloyl moiety is complete. It allows to synthesize pimeloyl-ACP via the fatty acid synthetic pathway through the hydrolysis of the ester bonds of pimeloyl-ACP esters.
  Evidence for the pathway: by sequence model
Member: Enoyl-[acyl-carrier-protein] reductase [NADH] FabI, gene fabI (Z2512), UniProt P0AEK5, EC 1.3.1.9
  a 2,3-saturated acyl-[ACP] + NAD(+) = a (2E)-enoyl-[ACP] + NADH + H(+) [RHEA:10240]
  Function: Catalyzes the reduction of a carbon-carbon double bond in an enoyl moiety that is covalently linked to an acyl carrier protein (ACP). Involved in the elongation cycle of fatty acid which are used in the lipid metabolism and in the biotin biosynthesis (By similarity).

Sub-pathway: biotin from 7,8-diaminononanoate
Step 1 of 2: ATP-dependent dethiobiotin synthetase BioD 1, gene bioD1 (Z0997), UniProt Q8X821, EC 6.3.3.3
  (7R,8S)-7,8-diammoniononanoate + CO2 + ATP = (4R,5S)-dethiobiotin + ADP + phosphate + 3 H(+) [RHEA:15805]
  Cofactors: Mg(2+)
  Location: Cytoplasm
  Evidence for the pathway: by sequence model
Step 1 of 2: ATP-dependent dethiobiotin synthetase BioD 2, gene bioD2 (Z2585), UniProt P0A6F0, EC 6.3.3.3
  (7R,8S)-7,8-diammoniononanoate + CO2 + ATP = (4R,5S)-dethiobiotin + ADP + phosphate + 3 H(+) [RHEA:15805]
  Cofactors: Mg(2+)
  Location: Cytoplasm
  Evidence for the pathway: by sequence model
Step 2 of 2: Biotin synthase, gene bioB (Z0994), UniProt Q8X825, EC 2.8.1.6
  (4R,5S)-dethiobiotin + (sulfur carrier)-SH + 2 reduced [2Fe-2S]-[ferredoxin] + 2 S-adenosyl-L-methionine = (sulfur carrier)-H + biotin + 2 5'-deoxyadenosine + 2 L-methionine + 2 oxidized [2Fe-2S]-[ferredoxin] [RHEA:22060]
  Cofactors: [4Fe-4S] cluster, [2Fe-2S] cluster
  Function: Catalyzes the conversion of dethiobiotin (DTB) to biotin by the insertion of a sulfur atom into dethiobiotin via a radical-based mechanism.
  Evidence for the pathway: by sequence model
